Reaction: 3-O-alpha-D-glucopyranosyl-D-glucopyranose:phosphate beta-D-glucosyltransferase
KEGG reaction R09941

Equation
Nigerose + Orthophosphate <=> D-Glucose + beta-D-Glucose 1-phosphate

Compounds
* Orthophosphate (C00009, H3PO4)
* D-Glucose (C00031, C6H12O6)
* beta-D-Glucose 1-phosphate (C00663, C6H13O9P)
* Nigerose (C01518, C12H22O11)

Substrate-product pairs
* D-Glucose / Nigerose (RC00049)

Enzymes
* nigerose phosphorylase (EC 2.4.1.279)

Orthologs
* nigerose phosphorylase (K18783)

Cross-references
* RHEA: 32526
